Biosynthetic gene cluster of closthioamide from Ruminiclostridium cellulolyticum DSM 5812
Thioamides: Biosynthesis of Natural Compounds and Chemical Applications. Nilkamal Mahanta, et al. ACS Chem Biol. ;14(2):142-163. PMC6404778, F3

(A) Biosynthetic gene cluster of closthioamide from Ruminiclostridium cellulolyticum DSM 5812. (B) Proposed NRPS biosynthetic pathway for closthioamide that contains six thioamide groups (PCP: peptidyl carrier protein, PHBA: p-hydroxybenzoic acid, DAP: diaminopropane, AANH: alpha-adenine nucleotide hydrolase).
